GCH1
Type: protein
Organism: Homo sapiens
Identifier: P30793
Protein name: GTP cyclohydrolase 1

Curated causal relations that act on it:
- GDNF (Glial cell line-derived neurotrophic factor) up-regulates the activity of GCH1 (indirect).
  Evidence (PMID 12358777; Homo sapiens): GDNF can support the function of primary dopaminergic neurones by triggering activation of GTP-cyclohydrolase I (GTPCH I), a key enzyme in catecholamine biosynthesis. GTPCH I mRNA levels in primary dopaminergic neurones were not altered by GDNF treatment, suggesting that the mode of action for that up-regulation is not directly connected to the regulation of GTPCH I transcription
- TNF (Tumor necrosis factor) up-regulates the activity of GCH1 (indirect).
  Evidence (PMID 9204951; Homo sapiens): The de novo synthesis of 6-BH4 depends on the induction of GTP-CH-1, e.g., by tumor necrosis factor-alpha (TNF alpha).
- UVB radiation (stimulus) up-regulates GCH1 (indirect).
  Evidence (PMID 9204951; Homo sapiens): UVB light induces GTP-CH.-1 to increase the de novo synthesis of 6-BH4 in association with a concomitant increase in PAH activities, thus providing more L-tyrosine.
- AHSA1 (Activator of 90 kDa heat shock protein ATPase homolog 1) up-regulates the activity of GCH1 by binding.
  Evidence (PMID 16696853; Homo sapiens, endothelial cell line): The interaction of GCH1 with Aha1 may recruit GCH1 into the eNOS/Hsp90 complex so as to support local changes in nitric oxide production by endothelial cells.
- HSPB1 (Heat shock protein beta-1) stabilizes GCH1 by binding.
  Evidence (PMID 18241680; Homo sapiens): GTP cyclohydrolase I (GCH), an oligomeric protein composed of 10 identical subunits, is required for the synthesis of neurotransmitters; mutations in GCH are associated with dopa-responsive dystonia (DRD) and hyperphenylalaninemia. Mutated GCH proteins are unstable and prone to dominant-negative effect. We show herein that expression of the GCH mutant GCH-201E or the splicing variant GCH-II caused intracellular inclusion bodies. When Hsp27 was expressed together with the GCH mutants, Hsp27 expression decreased the formation of inclusion bodies by GCH (as assessed by immunofluorescence) and decreased the amount of insoluble GCH mutant proteins (as assessed by Western blot). we demonstrated that Hsp27 increases the expression of the wild-type GCH protein, causes the appearance of the soluble GCH-II protein, and decreases the quantities of insoluble mutated GCH protein. Therefore, it is likely that Hsp27 improves the folding of mutated GCH proteins, so they can stay in free cytosolic compartment.
- ATF2 (Cyclic AMP-dependent transcription factor ATF-2) increases the expression of GCH1 by transcriptional regulation (indirect).
  Evidence (PMID 16149046; Homo sapiens): Constitutively active mutants of activating transcription factor 2 (ATF2) and c-Jun additionally stimulated GTP cyclohydrolase I promoter activity, but to a lesser extent than the constitutively active CREB mutant. Enzymatic reactions that require tetrahydrobiopterin as cofactor are therefore indirectly controlled by signaling cascades involving the signal-responsive transcription factors CREB, c-Jun, and ATF2.
- CREB1 (Cyclic AMP-responsive element-binding protein 1) increases the expression of GCH1 by transcriptional regulation (indirect).
  Evidence (PMID 16149046; Homo sapiens): Constitutively active mutants of activating transcription factor 2 (ATF2) and c-Jun additionally stimulated GTP cyclohydrolase I promoter activity, but to a lesser extent than the constitutively active CREB mutant. Enzymatic reactions that require tetrahydrobiopterin as cofactor are therefore indirectly controlled by signaling cascades involving the signal-responsive transcription factors CREB, c-Jun, and ATF2.
- IFNG (Interferon gamma) increases the expression of GCH1 by transcriptional regulation (indirect).
  Evidence (PMID 20525234; Homo sapiens, brain): Pro-inflammatory cytokines like interferon-γ (IFN-γ) induce expression of GTP-cyclohydrolase I in various brain cells.
- IL1B (Interleukin-1 beta) increases the expression of GCH1 by transcriptional regulation (indirect).
  Evidence (PMID 10435048; Homo sapiens, blood vessel endothelium): IL-1 beta induces expression of GTP cyclohydrolase-1 which leads to increased generation of BH4 and activation of eNOS.
- JUN (Transcription factor Jun) increases the expression of GCH1 by transcriptional regulation (indirect).
  Evidence (PMID 16149046; Homo sapiens): Constitutively active mutants of activating transcription factor 2 (ATF2) and c-Jun additionally stimulated GTP cyclohydrolase I promoter activity, but to a lesser extent than the constitutively active CREB mutant. Enzymatic reactions that require tetrahydrobiopterin as cofactor are therefore indirectly controlled by signaling cascades involving the signal-responsive transcription factors CREB, c-Jun, and ATF2.
- NFYA (Nuclear transcription factor Y subunit alpha) increases the expression of GCH1 by transcriptional regulation (indirect).
  Evidence (PMID 15496512; Homo sapiens): Coactivator RNF4 is involved in the GCH gene expression. Through serial deletion and mutagenesis studies of the GCH promoter, we defined the RNF4-responsive element on GCH proximal promoter as a CCAAT box. RNF4 did not possess specific DNA binding activity toward this CCAAT box, which suggests that RNF4 may be a coactivator of the CCAAT boxbinding protein nuclear factor Y (NF-Y). RNF4 is a coactivator for nuclear factor Y on GTP cyclohydrolase I proximal promoter.
- NFYB (Nuclear transcription factor Y subunit beta) increases the expression of GCH1 by transcriptional regulation (indirect).
  Evidence (PMID 15496512; Homo sapiens): Coactivator RNF4 is involved in the GCH gene expression. Through serial deletion and mutagenesis studies of the GCH promoter, we defined the RNF4-responsive element on GCH proximal promoter as a CCAAT box. RNF4 did not possess specific DNA binding activity toward this CCAAT box, which suggests that RNF4 may be a coactivator of the CCAAT boxbinding protein nuclear factor Y (NF-Y). RNF4 is a coactivator for nuclear factor Y on GTP cyclohydrolase I proximal promoter.
- NFYC (Nuclear transcription factor Y subunit gamma) increases the expression of GCH1 by transcriptional regulation (indirect).
  Evidence (PMID 15496512; Homo sapiens): Coactivator RNF4 is involved in the GCH gene expression. Through serial deletion and mutagenesis studies of the GCH promoter, we defined the RNF4-responsive element on GCH proximal promoter as a CCAAT box. RNF4 did not possess specific DNA binding activity toward this CCAAT box, which suggests that RNF4 may be a coactivator of the CCAAT boxbinding protein nuclear factor Y (NF-Y). RNF4 is a coactivator for nuclear factor Y on GTP cyclohydrolase I proximal promoter.
- NGF (Beta-nerve growth factor) increases the expression of GCH1 by transcriptional regulation (indirect).
  Evidence (PMID 16190874; Rattus norvegicus, PC-12D cell): We examined intracellular signals required for NGF-induced expression of the GCH gene in PC12D cells. The activity of GCH was increased up to 5-fold after the NGF treatment. The human GCH promoter activity was significantly enhanced by NGF treatment.
- CRP (C-reactive protein) down-regulates the activity of GCH1 (indirect).
  Evidence (PMID 17942113; Homo sapiens, human aortic endothelial cell): The gene expression and enzymatic activity of GTPCH1, the first enzyme in the de novo biosynthesis of BH(4), were significantly inhibited by CRP. Importantly, GTPCH1 is known to be regulated by cAMP-mediated pathway. In the present study, CRP-mediated inhibition of GTPCH1 activity was reversed by pretreatment with cAMP analogues.
- GCHFR (GTP cyclohydrolase 1 feedback regulatory protein) down-regulates the activity of GCH1 by binding.
  Evidence (PMID 11361142; Homo sapiens): The enzyme activity of GTP cyclohydrolase I is controlled by a regulatory protein for this enzyme, GFRP, which is a pentamer of identical subunits. GFRP mediates feedback inhibition of GTP cyclohydrolase I activity by BH4, and the inhibition by BH4 is reversed by phenylalanine
- CRP (C-reactive protein) represses the expression of GCH1 by transcriptional regulation (indirect).
  Evidence (PMID 17942113; Homo sapiens, human aortic endothelial cell): The gene expression and enzymatic activity of GTPCH1, the first enzyme in the de novo biosynthesis of BH(4), were significantly inhibited by CRP.
- CTF1 (Cardiotrophin-1) represses the expression of GCH1 by transcriptional regulation (indirect).
  Evidence (PMID 12859689; Homo sapiens): CT-1 exerted these effects by decreasing tyrosine hydroxylase, GTP cyclohydrolase (GCH) and NE transporter mRNAs, while IL-6 lowered only GCH mRNA.
- IL6 (Interleukin-6) represses the expression of GCH1 by transcriptional regulation (indirect).
  Evidence (PMID 12859689; Homo sapiens): CT-1 exerted these effects by decreasing tyrosine hydroxylase, GTP cyclohydrolase (GCH) and NE transporter mRNAs, while IL-6 lowered only GCH mRNA.